MNXR135389: L-erythro-4-Hydroxyglutamate:NAD+ oxidoreductase

Reaction: NADH (MNXM10) + L-4-hydroxyglutamate semialdehyde (MNXM2687) + H2O (WATER) = (4S)-4-hydroxy-L-glutamate (MNXM1371442) + NAD(+) (MNXM8)
Not balanced or not checked.
EC numbers: 1.5.1.12 (Transferred entry: 1.2.1.88); 1.5.99.8 (Transferred entry: 1.5.5.2)

The same reaction in each source database:
- ModelSEED rxn06840 (L-erythro-4-Hydroxyglutamate:NAD+ oxidoreductase): NAD + 4 H+ + 4-Hydroxy-L-glutamate = H2O + NADH + L-4-Hydroxyglutamatesemialdehyde
